EC 3.2.1.20: alpha-glucosidase (BRENDA) (part 24 of 27)
Reaction: Hydrolysis of terminal, non-reducing (1->4)-linked alpha-D-glucose residues with release of D-glucose

Thermal stability:
- enzyme is extremely thermostable; Thermotoga maritima [Raasch 2000]
- heat stability and is descended by enzymatical deglycosylation; Schizosaccharomyces pombe [Okuyama 2005]
- 100 °C (15 min, inactivation); Picrophilus torridus [Angelov 2006]
- 100 °C (half-life: 10.6 h); Sulfolobus acidocaldarius [Choi 2013]
- 100 °C (half-life: 2.75 h); Saccharolobus solfataricus [Rolfsmeier 1995]
- 100 °C (half-life: 40.1 min); Sulfurisphaera tokodaii [Park 2013]
- 100 °C (loss of 55.2% activity within 2 h, half-life: 80 min); Saccharolobus solfataricus [Martino 2001]
- 105 °C (half-life: 1.8 h); Sulfolobus acidocaldarius [Choi 2013]
- 105 °C (half-life: 11 h); Saccharolobus solfataricus [Rolfsmeier 1995]
- 105 °C (half-life: 7.75 min); Sulfurisphaera tokodaii [Park 2013]
- 105 °C (half-life: about 1 h); Pyrococcus furiosus [Brown 1990]
- 110 °C (half-life: 4 min); Thermococcus sp. [Piller 1996]
- 130 °C (in presence of 90% w/v sorbitol, 1% w/v dithiothreitol and 1% w/v bovine serum albumin, half-life: 30-60 min); Thermococcus sp. [Piller 1996]
- 20 °C (60 min, maltase activity and alpha-glucosidase activity, stable); Bacillus licheniformis [Kelly 1986]
- 20-40 °C (30 min, stable); Levilactobacillus brevis [De Cort 1994]
- 20-80 °C (the enzyme is thermostable for 24 h and no loss in activity is found below 37°C, but it is inactivated at 65°C or more and completely loses its activity at 80°C); Geobacillus stearothermophilus [Chen 2018]
- 25-65 °C (purified recombinant His-tagged enzyme, over 80% activity remaining); Apis cerana indica [Kaewmuangmoon 2013]
- 30 °C (60 min, maltase activity and alpha-glucosidase activity, stable); Bacillus licheniformis [Kelly 1986]
- 30 °C (begins to denature at, at pH 4); Hordeum vulgare [Muslin 2000]
- 30 °C (cell-wall associated enzyme is stable up to, in absence of substrate); Saccharomycopsis fibuligera [Reiser 1995]
- 30 °C (glucosidase I and II, 15 min, stable up to); Oryza sativa [Yamasaki 1980]
- 30-100 °C (alpha-glucosidase from strain HB27 has maximal activity at 90°C and about 50% of maximal activity at 70°C but is inactive below 30°C. The enzyme also retains 44% of maximal activity at 100°C); Thermus thermophilus HB27 [Alarico 2008]
- 30-50 °C (Amy112 retains most of its activity after 30 min pre-incubation at 30°C and 40°C, but loses activity rapidly after 30 min above 50°C); Alkalihalophilus pseudofirmus [Wang 2017b]
- 35 °C (stable up to); Bacillus cereus [Yamasaki 1974]
- 37 °C (1 h, pH 5, stable); Vitis vinifera [Peruffo 1978]
- 37 °C (15 min, stable up to); Bacillus subtilis [Schoenert 1999]
- 37 °C (deglycosylated enzyme is labile above); Schizosaccharomyces pombe [Okuyama 2005]
- 37 °C (pH 5.3, 15 min, stable); Penicillium oxalicum [Yamasaki 1977d]
- 37 °C (pH 5.3, 15 min, stable up to); Talaromyces purpureogenus [Yamasaki 1976b]
- 4 °C (24 h, stable); Saccharomycopsis fibuligera [Reiser 1995]
- 4 °C (60 min, maltase activity and alpha-glucosidase activity, stable); Bacillus licheniformis [Kelly 1986]
- 40 °C; Apis cerana japonica [Wongchawalit 2006]
- 40 °C (1 h, 20% loss of activity, alpha-glucosidase activity); Bacillus amyloliquefaciens [Fogarty 1985]
- 40 °C (15 min, native enzyme is stable up to); Schizosaccharomyces pombe [Okuyama 2005]
- 40 °C (15 min, stable up to); Lentinula edodes [Yamasaki 1978]
- 40 °C (extracellular enzyme is stable up to); Saccharomycopsis fibuligera [Reiser 1995]
- 40 °C (isozyme MG6, stable up to); Camelus dromedarius [Mohamed 2007]
- 40 °C (purified alpha-glucosidase I, 15 min, stable up to); Apis cerana japonica [Wongchawalit 2006]
- 40 °C (purified enzyme, 90% remaining activity after 48 h); Phaffia rhodozyma [Marin 2006]
- 40 °C (stable up to); Apis mellifera [Nishimoto 2001]
- 40-60 °C (purified enzyme, 60% activity remaining); Thermoascus aurantiacus [Carvalho 2010]
- 41 °C (15 min, 50% inactivation); Bacillus subtilis [Schoenert 1999]
- 45 °C (about 45% loss of activity); Saccharomyces logos [Chiba 1973]
- 45 °C (begins to denature at, at pH 5-6); Hordeum vulgare [Muslin 2000]
- 45 °C (over 90% retained activity up to); Aspergillus nidulans [Kato 2002]
- 45 °C (pH 4.5, 15 min, alpha-glucosidase I and III, stable up to); Oryza sativa [Yamasaki 1985a]
- 45 °C (pH 5.0, 10 min, stable up to); Fagopyrum esculentum [Takahashi 1968]
- 45 °C (pH 5.0, 15 min, stable up to); Allium fistulosum [Suzuki 1984]
- 45 °C (pH 5.3, 15 min, stable up to); Mucor racemosus [Yamasaki 1977b]
- 45 °C (purified native enzyme, stable up to); Panicum miliaceum [Yamasaki 2005]
- 45 °C (stable up to); Aspergillus awamori, Mucor javanicus [Yamasaki 1977a, Yamasaki 1973a]
- 48 °C (decay constant: 2.42 per min); Saccharomyces pastorianus [Needleman 1978]
- 50 °C (15 min, inactivation); Schizosaccharomyces pombe [Okuyama 2005]
- 50 °C (15 min, stable up to); Homo sapiens [Minamiura 1982]
- 50 °C (50% remaining activity after 72 h at 50°C, 50% remaining activity after 3 h at 60°C); Aspergillus niger [Chen 2010]
- 50 °C (60 min, complete inactivation of maltase, alpha-glucosidase loses 86% of its activity); Bacillus licheniformis [Kelly 1986]
- 50 °C (immobilized maltase retains 100% of its original activity after 2 h at 50°C, whereas the free maltase shows 60% residual activity); Bacillus licheniformis [Nawaz 2015]
- 50 °C (isozyme MG4, stable up to, strong decrease in activity of isozyme MG6); Camelus dromedarius [Mohamed 2007]
- 50 °C (loss of 50% activity in 48 h); Thermotoga maritima [Raasch 2000]
- 50 °C (pH 2.5, t1/2: 34 min); Ferroplasma acidiphilum [Ferrer 2005]
- 50 °C (pH 4.5, 0.05 M acetate buffer, 15 min, stable up to); Oryza sativa [Yamasaki 1987]
- 50 °C (pH 4.6, complete loss of activity); Saccharomyces logos [Chiba 1973]
- 50 °C (pH 5.3, 15 min, enzyme loses most of its activity); Talaromyces purpureogenus [Yamasaki 1976b]
- 50 °C (purified enzyme, 50% remaining activity after 3 h, 75% after 45 min); Phaffia rhodozyma [Marin 2006]
- 55 °C (1 h, 60% residual activity); Thermoascus aurantiacus [De Oliveira 2016]
- 55 °C (15 min, stable up to); Aspergillus niger [Kita 1991]
- 55 °C (half-life: 6 h); Malbranchea cinnamomea [Gupta 1993]
- 55 °C (pH 4.5, 15 min, alpha-glucosidase II, stable up to); Oryza sativa [Yamasaki 1985a]
- 55 °C (thermostability: 57 min); Ferroplasma acidiphilum [Ferrer 2005]
- 60 °C (1 h, fully stable up to); Aureobasidium pullulans [Saha 1993]
- 60 °C (1 h, stable); [Bacillus] caldovelox [Giblin 1987]
- 60 °C (1 min, complete loss of activity); Escherichia coli [Olusanya 1986]
- 60 °C (10 h, stable); Thermoascus aurantiacus [Carvalho 2006]
- 60 °C (10 min, 80% loss of activity); Zea indurata [Chiba 1975]
- 60 °C (10 min, complete loss of activity); Bacillus licheniformis [Thirunavukkarasu 1984]
- 60 °C (10 min, complete loss of maltase activity and alpha-glucosidase activity); Bacillus licheniformis [Kelly 1986]
- 60 °C (15 min, complete inactivation); Apis mellifera [Nishimoto 2001]
- 60 °C (2 h, retains 86% activity); Paecilomyces variotii [O'Mahony 1987]
- 60 °C (half-life: 125 min); Malbranchea cinnamomea [Gupta 1993]
- 60 °C (half-life: 46 h); Thermoanaerobacter thermohydrosulfuricus [Saha 1991]
- 60 °C (halflife at 60°C, 2 h); Caldanaerobacter subterraneus subsp. tengcongensis MB4 [Zhou 2009]
- 60 °C (pH 1.7-2.5, half-life: 23 min); Ferroplasma acidiphilum [Golyshina 2006]
- 60 °C (pH 2.5-3.5, half-life: 34 min); Ferroplasma acidiphilum [Golyshina 2006]
- 60 °C (pH 3.5-4.0, half-life: 12 min); Ferroplasma acidiphilum [Golyshina 2006]
- 60 °C (pH 5.3, 15 min, amost all activity is lost); Mucor javanicus [Yamasaki 1973a]
- 60 °C (pH 6.5, 1 h, stable up to); Rattus norvegicus [Lavrenova 1994]
- 60 °C (purified enzyme, 30 min, 70% activity remaining); Geobacillus thermodenitrificans [Ezeji 2006]
- 60 °C (purified enzyme, 50% remaining activity after 15 min, 10% after 45 min); Phaffia rhodozyma [Marin 2006]
- 60 °C (strong decrease in activity of isozyme MG4); Camelus dromedarius [Mohamed 2007]
- 60 °C (thermostability: 32 vmin); Ferroplasma acidiphilum [Ferrer 2005]
- 60-65 °C (half-life at 60°C 104 min, half-life at 65°C 78 min); Aspergillus niveus [da Silva 2009]
- 65 °C (1 h, 20% loss of activity); Aureobasidium pullulans [Saha 1993]
- 65 °C (15 min, stable up to); Vigna radiata [Yamasaki 1979]
- 65 °C (60 min, 43% loss of activity); Rattus norvegicus [Lavrenova 1994]
- 65 °C (half-life: 45 min); Malbranchea cinnamomea [Gupta 1993]
- 65 °C (pH 6.24, 10 min, 70-80% loss of activity); Sus scrofa [Hibi 1976]
- 65 °C (pH 7.2, 10 min, stable up to); Bacillus sp. (in: Bacteria) [Nakao 1994]
- 65 °C (thermostability: less than 5 min); Ferroplasma acidiphilum [Ferrer 2005]
- 70 °C (1 h, 50% loss of activity. Retains 83% or more activity after 1.5 h in presence of Mn2+, Cys, and His); [Bacillus] caldovelox [Giblin 1987]
- 70 °C (1 h, 90% loss of activity); Aureobasidium pullulans [Saha 1993]
- 70 °C (alpha-glucosidase II, stable up to for 10 min); Bacillus thermoamyloliquefaciens [Kashiwabara 2000]
- 70 °C (glucoamylase Ib and IIb, stable up to); Sus scrofa [Suzuki 1985a]
- 70 °C (half-life: 110 min); Thermoanaerobacter thermohydrosulfuricus [Saha 1991]
- 70 °C (loss of 80% activity in 48 h); Thermotoga maritima [Raasch 2000]
- 70 °C (purified enzyme, 20 min, 3.7% activity remaining); Geobacillus thermodenitrificans [Ezeji 2006]
- 70 °C (purified enzyme, 30% activity remaining); Thermoascus aurantiacus [Carvalho 2010]
- 70 °C (purified enzyme, inactivation within 5 min); Phaffia rhodozyma [Marin 2006]
- 74 °C (recombinant mutant N208P shows 20% remaining activity, while the wild-type enzyme shows 32% residual activity); Caldanaerobacter subterraneus subsp. tengcongensis [Zhou 2010]
- 75 °C (50% remaining activity after 40-70 h, half-life: 156 h); Saccharolobus solfataricus [Martino 2001]
- 75 °C (half-life: 35 min); Thermoanaerobacter thermohydrosulfuricus [Saha 1991]
- 75 °C (inactivation); Geobacillus thermodenitrificans [Ezeji 2006]
- 77 °C (15 min, the recombinant wild-type is almost inactive, while mutants K285P, L152P, and T430P retain 67%, 25%, and 20% residual activity, respectively); Caldanaerobacter subterraneus subsp. tengcongensis [Zhou 2010]
- 80 °C (16.8 h, enzyme retains its full activity); Thermoplasma acidophilum [Seo 2011]
- 80 °C (alpha-glucosidase II, half-life 10 min); Bacillus thermoamyloliquefaciens [Kashiwabara 2000]
- 80 °C (half-life 15 min); Thermoascus aurantiacus [Carvalho 2006]
- 80 °C (purified enzyme, no activity remaining); Thermoascus aurantiacus [Carvalho 2010]
- 85 °C (completely stable up to for 2 h, half-life: 150 h); Saccharolobus solfataricus [Martino 2001]
- 85 °C (half-life: 1.4 h); Thermoplasma acidophilum [Seo 2011]
- 85 °C (half-life: 11 h); Saccharolobus solfataricus [Rolfsmeier 1995]
- 85 °C (half-life: more than 24 h); Pyrococcus furiosus [Brown 1990]
- 90 °C (half-life: 12 min); Thermoplasma acidophilum [Seo 2011]
- 90 °C (loss of 21.2% activity within 2 h); Saccharolobus solfataricus [Martino 2001]
- 90 °C (stable up to, half-life 85 min); Thermus caldophilus [Nashiru 2001]
- 95 °C (half-life: 144 min); Sulfurisphaera tokodaii [Park 2013]
- 95 °C (half-life: 3 h); Saccharolobus solfataricus [Rolfsmeier 1995]
- 95 °C (half-life: 33.8 h); Sulfolobus acidocaldarius [Choi 2013]
- 95 °C (purified enzyme, stable 3 h); Thermococcus sp. [Chang 2001]
- 98 °C (half-life 160-180 min); Saccharolobus solfataricus [Chang 2001]
- 98 °C (half-life 30 min); Thermococcus sp. [Chang 2001]
- 98 °C (half-life: 35 min, in presence of 1% w/v dithiothreitol and 1% bovine serum albumin: 215 min); Thermococcus sp. [Piller 1996]
- 98 °C (half-life: 48 h); Pyrococcus furiosus [Constantino 1990]
- 98 °C (half-life: about 10 h); Pyrococcus furiosus [Brown 1990]
- 98 °C (pH 6.5, loss of 50% activity within 48 h, in presence of 0.1 M DTT or 1 M urea 80% activity are retained for 30 min, enzyme shows loss of 78% activity in presence of 1 M SDS within 30 min, and loss of 50% activity in presence of 20 mM EDTA, complete inactivation occurs in presence of 1 M guanidine hydrochloride within 30 min); Pyrococcus furiosus [Chang 2001]

Stability:
- 45% ethanol, 7.2 M urea or 0.06% SDS, fail to inactivate the enzyme at 25°C. The tolerance is extremely reduced at 60°C; Parageobacillus thermoglucosidasius [Suzuki 1976]
- 6 M guanidine-HCl, complete inactivation after 15 min at 0°C or at 25°C; Bos taurus [Bruni 1970]
- bovine serum albumin stabilizes the purified enzyme; Aplysia fasciata [Andreotti 2006]
- DTT and urea stabilize against thermal inactivation; Pyrococcus furiosus [Chang 2001]
- enzyme denaturation, inactivated in a dose-dependent manner, after 2 h of incubation at 25°C with 2000 mM urea only 90% relative enzyme activity, after 2 h of incubation at 25°C with 5000 mM urea enzyme inactive; Saccharomyces cerevisiae [Wu 2010]
- guanidine hydrochloride inactivates; Pyrococcus furiosus [Chang 2001]
- neutral alpha-glucosidase is less stable than acid alpha-glucosidase; Homo sapiens [Zhang 2006]
- proteolysis susceptibility is descended by enzymatical deglycosylation; Schizosaccharomyces pombe [Okuyama 2005]
- proteolytic treatment of chemically denatured enzyme generated by guanidine hydrochloride pretreatment results in complete maltase degradation; Saccharolobus solfataricus [Rolfsmeier 1995]
- relatively unaffected by denaturing agents at 75°C; Thermococcus sp. [Piller 1996]
- repeated freezing and thawing inactivates; Sus scrofa [Sorensen 1982]
- stable to repeated freezing and thawing; Vitis vinifera, Bacillus amyloliquefaciens [Peruffo 1978, Urlaub 1978]
- treatment with trypsin or chymotrypsin at 30°C or proteinase K at 30°C or at 55°C for 20 min in 40 mM N-2-hydroxyethylpiperazine-N'-2-ethanesulfonic acid, pH 7.6, 8 mM magnesium acetate, 0.3 mM EDTA, 2 mM dithiothreitol, 10 mM sodium chloride and 20 mM potassium chloride has no effect; Saccharolobus solfataricus [Rolfsmeier 1995]

Storage:
- -12°C or 4°C, enzyme remains active on long-term storage; Rattus norvegicus [Lavrenova 1994]
- -20°C, 1 year, 10% loss of activity; Rattus norvegicus [Dissous 1981]
- -20°C, 15 days, 41% loss of maltase activity, 21% loss of glucoamylase activity; Aspergillus niger [Brizova 1992]
- -20°C, pH 6.8, stable for 6 months; Solanum tuberosum [Killilea 1978]
- -20°C, stable for at least 2 months; Vitis vinifera [Peruffo 1978]
- -20°C, stable for months; Rhizobium sp. [Berthelot 1999]
- 4°C, 15 days, 21% loss of maltase activity, 46% loss of glucoamylase activity; Aspergillus niger [Brizova 1992]
- 4°C, 24 h, pH 4.0-8.0, stable; Saccharomycopsis fibuligera [Reiser 1995]
- 4°C, partially purified enzyme, 69% remaining activity after 10 days, 30% remaining activity after 20 days; Entamoeba histolytica [Bravo-Torres 2004]
- 4°C, stable for 1 month; Sus scrofa [Sorensen 1982]
- 4°C, stable for at least 4 weeks; Bacillus subtilis [Schönert 1998]
- 4°C, stable for several weeks; Rhizobium sp. [Berthelot 1999]
- 4°C, stored for at least 6 months without any loss of activity; Sulfolobus acidocaldarius [Choi 2013]

References:
[Yamasaki 1977a] Yamasaki, Y.; Suzuki, Y.; Ozawa, J. Three forms of alpha-glucosidase and a glucoamylase from Aspergillus awamori (1977), Agric. Biol. Chem., 41, 2149-2161.
[Schönert 1998] Schönert, S.; Buder, T.; Dahl, M.K. Identification and enzymatic characterization of the maltose-inducible alpha-glucosidase MalL (sucrase-isomaltase-maltase) of Bacillus subtilis (1998), J. Bacteriol., 180, 2574-2578.
[Yamasaki 1987] Yamasaki, Y.; Konno, H. Purification and properties of wall-bound alpha-glucosidase from suspension-cultured rice cells (1987), Agric. Biol. Chem., 51, 3239-3244.
[Giblin 1987] Giblin, M.; Kelly, C.T.; Fogarty, W.M. Thermostable alpha-glucosidase produced by Bacillus caldovelox DSM411 (1987), Can. J. Microbiol., 33, 614-618.
[O'Mahony 1987] O'Mahony, M.R.; Kelly, C.T.; Fogarty, W.M. Purification and characterization of the extracellular maltase of Paecilomyces varioti CMI 16196 (1987), Biotechnol. Lett., 9, 317-322.
[Olusanya 1986] Olusanya, O.; Olutiola, P.O. Characterization of maltase from enteropathogenic Escherichia coli (1986), FEMS Microbiol. Lett., 36, 239-244.
[Kelly 1986] Kelly, C.T.; Giblin, M.; Fogarty, W.M. Resolution, purification, characterization of two extracellular glucohydrolases, alpha-glucosidase and maltase, of Bacillus licheniformis (1986), Can. J. Microbiol., 32, 342-347.
[Fogarty 1985] Fogarty, W.M.; Kelly, C.T.; Kadam, S.K. Separation and characterization of an alpha-glucosidase and maltase from Bacillus amyloliquefaciens (1985), Can. J. Microbiol., 31, 670-674.
[Yamasaki 1985a] Yamasaki, Y.; Konno, H. Three forms of alpha-glucosidase from suspension-cultured rice cells (1985), Agric. Biol. Chem., 49, 3383-3390.
[Suzuki 1985a] Suzuki, Y.; Uchida, K. Multiple forms of alpha-glucosidase from pig duodenum (1985), Agric. Biol. Chem., 49, 1573-1581.
[Thirunavukkarasu 1984] Thirunavukkarasu, M.; Priest, F.G. Purification and characterization of an extracellular and a cellular alpha-glucosidase from Bacillus licheniformis (1984), J. Gen. Microbiol., 130, 3135-3141.
[Suzuki 1984] Suzuki, Y.; Uchida, K. Three forms of alpha-glucosidase from welsh onion (Allium fistulosum L.) (1984), Agric. Biol. Chem., 48, 1343-1345.
[Brizova 1992] Brizova, K.; Kralova, B.; Demnerova, K. Isolation and characterization of alpha-glucosidase from Aspergillus niger (1992), J. Chromatogr., 593, 125-131.
[Yamasaki 1980] Yamasaki, Y.; Suzuki, Y. Two forms of alpha-glucosidase from rice seeds at the milky stage (1980), Agric. Biol. Chem., 44, 707-715.
[Yamasaki 1979] Yamasaki, Y.; Suzuki, Y. Purification and properties of three forms of alpha-glucosidase from germinated green gram (Phaseolus vidissimus Ten.) (1979), Agric. Biol. Chem., 43, 481-489.
[Killilea 1978] Killilea, S.D.; Clancy, M.J. Properties of potato alpha-glucosidase (1978), Phytochemistry, 17, 1429-1431.
[Peruffo 1978] Peruffo, A.D.B.; Renosto, F.; Pallavicini, C. alpha-Glucosidase from grape berries: partial purification and characterization (1978), Planta, 142, 195-201.
[Needleman 1978] Needleman, R.B.; Federoff, H.J.; Eccleshall, T.R.; Buchferer, B.; Marmur, J. Purification and characterization of an alpha-glucosidase from Saccharomyces carlsbergensis (1978), Biochemistry, 17, 4657-4661.
[Yamasaki 1978] Yamasaki, Y.; Suzuki, Y. Purification and properties of alpha-glucosidase and glucoamylase from Lentinus edodes (Berk.) Sing. (1978), Agric. Biol. Chem., 42, 971-980.
[Urlaub 1978] Urlaub, H.; Woeber, G. alpha-Glucosidase, a membrane-bound enzyme of alpha-glucan metabolism in Bacillus amyloliquefaciens. Purification and partial characterization (1978), Biochim. Biophys. Acta, 522, 161-173.
[Yamasaki 1977b] Yamasaki, Y.; Suzuki, Y.; Ozawa, J. Purification and properties of alpha-glucosidase from Mucor racemosus (1977), Agric. Biol. Chem., 41, 1553-1558.
[Yamasaki 1977d] Yamasaki, Y.; Suzuki, Y.; Ozawa, J. Purification and properties of alpha-glucosidase from Penicillium oxalicum (1977), Agric. Biol. Chem., 41, 1451-1458.
[Yamasaki 1973a] Yamasaki, Y.; Miyake, T.; Suzuki, Y. Purification and crystallization of alpha-glucosidase from Mucor javanicus (1973), Agric. Biol. Chem., 37, 131-137.
[Suzuki 1976] Suzuki, Y.; Yuki, T.; Kishigami, T.; Abe, S. Purification and properties of extracellular alpha-glucosidase of a thermophile, Bacillus thermoglucosidius KP 1006 (1976), Biochim. Biophys. Acta, 445, 386-397.
[Yamasaki 1976b] Yamasaki, Y.; Suzuki, Y.; Ozawa, J. Purification and properties of alpha-glucosidase from Penicillium purpurogenum (1976), Agric. Biol. Chem., 40, 669-676.
[Chiba 1975] Chiba, S.; Shimomura, T. Purification and some properties of flint corn alpha-glucosidase (1975), Agric. Biol. Chem., 39, 1033-1040.
[Yamasaki 1974] Yamasaki, Y.; Suzuki, Y. Purification and properties of alpha-glucosidase from Bacillus cereus (1974), Agric. Biol. Chem., 38, 443-454.
[Chiba 1973] Chiba, S.; Saeki, T.; Shimomura, T. Purification and some properties of Saccharomyces logos alpha-glucosidase (1973), Agric. Biol. Chem., 37, 1823-1829.
[Takahashi 1968] Takahashi, M.; Shimomura, T. Biochemical studies on alpha-glucosidase from buckwheat (Fagopyrum esculentum Mönch). Part II. Purification of buckwheat alpha-glucosidase and some properties on maltose and soluble starch (1968), Agric. Biol. Chem., 32, 929-939.
[Sorensen 1982] Sorensen, S.H.; Noren, O.; Sjoestroem, H.; Danielsen, E.M. Amphiphilic pig intestinal microvillus maltase/glucoamylase. Structure and specificity (1982), Eur. J. Biochem., 126, 559-568.
[Minamiura 1982] Minamiura, N.; Matoba, K.; Nishinaka, H.; Yamamoto, T. Identity of alpha-glucosidase of human kidney with urine F-1 alpha-glucosidase (1982), J. Biochem., 91, 809-816.
[Dissous 1981] Dissous, C.; Ansart, J.F.; Cheron, A.; Krembel, J. Purification of rat liver lysosomal alpha-glucosidase (1981), Anal. Biochem., 116, 35-38.
[Hibi 1976] Hibi, N.; Chiba, S.; Shimomura, T. Purification and some properties of a neutral alpha-glucosidase from pig serum (1976), Agric. Biol. Chem., 40, 1805-1812.
[Bruni 1970] Bruni, C.B.; Sica, V.; Auricchio, F.; Covelli, I. Further kinetic and structural characterization of the lysosomal alpha-D-glucoside glucohydrolase from cattle liver (1970), Biochim. Biophys. Acta, 212, 470-477.
[Lavrenova 1994] Lavrenova, T.P.; Presnova, V.N. Rat liver neutral alpha-glucosidase: isolation and characterization (1994), Biochem. Mol. Biol. Int., 32, 671-679.
[Reiser 1995] Reiser, V.; Gasperik, J. Purification and characterization of the cell-wall-associated and extracellular alpha-glucosidase from Saccharomyces fibuligera (1995), Biochem. J., 308, 753-760.
[Piller 1996] Piller, K.; Daniel, R.M.; Petach, H.H. Properties and stabilization of an extracellular alpha-glucosidase from the extremely thermophilic archaebacteria Thermococcus strain AN1: enzyme activity at 130¦C (1996), Biochim. Biophys. Acta, 1292, 197-205.
[Rolfsmeier 1995] Rolfsmeier, M.; Blum, P. Purification and characterization of a maltase from the extremely thermophilic crenarchaeote Sulfolobus solfataricus (1995), J. Bacteriol., 177, 482-485.
[Berthelot 1999] Berthelot, K.; Delmotte, F.M. Purification and characterization of an alpha-glucosidase from Rhizobium sp. (Robinia pseudoacacia L.) strain USDA 4280 (1999), Appl. Environ. Microbiol., 65, 2907-2911.
[Kita 1991] Kita, A.; Matsui, H.; Somoto, A.; Kimura, A.; Takata, M.; Chiba, S. Substrate specificity and subsite affinities of crystalline alpha-glucosidase from Aspergillus niger (1991), Agric. Biol. Chem., 55, 2327-2335.
[Muslin 2000] Muslin, E.H.; Kanikula, A.M.; Clark, S.E.; Henson, C.A. Overexpression, purification, and characterization of a barley alpha-glucosidase secreted by Pichia pastoris (2000), Protein Expr. Purif., 18, 20-26.
[Nakao 1994] Nakao, M.; Nakayama, T.; Harada, M.; Kakudo, A.; Ikemoto, H.; Kobayashi, S.; Shibano, Y. Purification and characterization of a Bacillus sp. SAM1606 thermostable alpha-glucosidase with transglucosylation activity (1994), Appl. Microbiol. Biotechnol., 41, 337-343.
[Saha 1991] Saha, B.C.; Zeikus, J.G. Characterization of thermostable alpha-glucosidase from Clostridium thermosulfuricum 39E (1991), Appl. Microbiol. Biotechnol., 35, 568-571.
[Saha 1993] Saha, B.C.; Bothast, R.J. Production and characteristics of an intracellular alpha-glucosidase from a color variant strain of Aureobasidium pullulans (1993), Curr. Microbiol., 27, 73-77.
[Schoenert 1999] Schoenert, S.; Buder, T.; Dahl, M.K. Properties of maltose-inducible alpha-glucosidase MalL (sucrase-isomaltase-maltase) in Bacillus subtilis: evidence for its contribution to maltodextrin utilization (1999), Res. Microbiol., 150, 167-177.
[De Cort 1994] De Cort, S.; Shantha Kumara, H.M.C.; Verachtert, H. Localization and characterization of alpha-glucosidase activity in Lactobacillus brevis (1994), Appl. Environ. Microbiol., 60, 3074-3078.
[Constantino 1990] Constantino, H.R.; Brown, S.H.; Kelly, R.M. Purification and characterization of an alpha-glucosidase from a hyperthermophilic archaebacterium, Pyrococcus furiosus, exhibiting a temperature optimum of 105 to 115¦C (1990), J. Bacteriol., 172, 3654-3660.
[Gupta 1993] Gupta, A.K.; Gautam, S.P. Purification and properties of an extracellular alpha-glucosidase from the thermophilic fungus Malbranchea sulfurea (1993), J. Gen. Microbiol., 139, 963-967.
[Kato 2002] Kato, N.; Suyama, S.; Shirokane, M.; Kato, M.; Kobayashi, T.; Tsukagoshi, N. Novel alpha-glucosidase from Aspergillus nidulans with strong transglycosylation activity (2002), Appl. Environ. Microbiol., 68, 1250-1256.
[Kashiwabara 2000] Kashiwabara, S.I.; Azuma, S.; Tsuduki, M.; Suzuki, Y. The primary structure of the subunit in Bacillus thermoamyloliquefaciens KP1071 molecular weight 540,000 homohexameric alpha-glucosidase II belonging to the glycosyl hydrolase family 31 (2000), Biosci. Biotechnol. Biochem., 64, 1379-1393.
[Nishimoto 2001] Nishimoto, M.; Kubota, M.; Tsuji, M.; Mori, H.; Kimura, A.; Matsui, H.; Chiba, S. Purification and substrate specificity of honeybee, Apis mellifera L., alpha-glucosidase III (2001), Biosci. Biotechnol. Biochem., 65, 1610-1616.
[Raasch 2000] Raasch, C.; Streit, W.; Schanzer, J.; Bibel, M.; Gosslar, U.; Liebl, W. Thermotoga maritima AglA, an extremely thermostable NAD+-, Mn2+-, and thiol-dependent alpha-glucosidase (2000), Extremophiles, 4, 189-200.
[Bravo-Torres 2004] Bravo-Torres, J.C.; Villagomez-Castro, J.C.; Calvo-Mendez, C.; Flores-Carreon, A.; Lopez-Romero, E. Purification and biochemical characterisation of a membrane-bound alpha-glucosidase from the parasite Entamoeba histolytica (2004), Int. J. Parasitol., 34, 455-462.
[Nashiru 2001] Nashiru, O.; Koh, S.; Lee, S.Y.; Lee, D.S. Novel alpha-glucosidase from extreme thermophile Thermus caldophilus GK24 (2001), J. Biochem. Mol. Biol., 34, 347-354.
[Martino 2001] Martino, A.; Schiraldi, C.; Fusco, S.; Di Lernia, I.; Costabile, T.; Pellicano, T.; Marotta, M.; Generoso, M.; van der Oost, J.; Sensen, C.W.; Charlebois, R.L.; Moracci, M.; Rossi, M.; De Rosa, M. Properties of the recombinant alpha-glucosidase from Sulfolobus solfataricus in relation to starch processing (2001), J. Mol. Catal. B, 11, 787-794.
[Chang 2001] Chang, S.T.; Parker, K.N.; Bauer, M.W.; Kelly, R.M. alpha-Glucosidase from Pyrococcus furiosus (2001), Methods Enzymol., 330, 260-269.
[Okuyama 2005] Okuyama, M.; Tanimoto, Y.; Ito, T.; Anzai, A.; Mori, H.; Kimura, A.; Matsui, H.; Chiba, S. Purification and characterization of the hyper-glycosylated extracellular alpha-glucosidase from Schizosaccharomyces pombe (2005), Enzyme Microb. Technol., 37, 472-480.
[Andreotti 2006] Andreotti, G.; Giordano, A.; Tramice, A.; Mollo, E.; Trincone, A. Hydrolyses and transglycosylations performed by purified alpha-D-glucosidase of the marine mollusc Aplysia fasciata (2006), J. Biotechnol., 122, 274-284.
[Ezeji 2006] Ezeji, T.C.; Bahl, H. Purification, characterization, and synergistic action of phytate-resistant alpha-amylase and alpha-glucosidase from Geobacillus thermodenitrificans HRO10 (2006), J. Biotechnol., 125, 27-38.
[Yamasaki 2005] Yamasaki, Y.; Fujimoto, M.; Kariya, J.; Konno, H. Purification and characterization of an alpha-glucosidase from germinating millet seeds (2005), Phytochemistry, 66, 851-857.
[Marin 2006] Marin, D.; Linde, D.; Lobato, M.F. Purification and biochemical characterization of an alpha-glucosidase from Xanthophyllomyces dendrorhous (2006), Yeast, 23, 117-125.
[Wongchawalit 2006] Wongchawalit, J.; Yamamoto, T.; Nakai, H.; Kim, Y.M.; Sato, N.; Nishimoto, M.; Okuyama, M.; Mori, H.; Saji, O.; Chanchao, C.; Wongsiri, S.; Surarit, R.; Svasti, J.; Chiba, S.; Kimura, A. Purification and characterization of alpha-glucosidase I from Japanese honeybee (Apis cerana japonica) and molecular cloning of its cDNA (2006), Biosci. Biotechnol. Biochem., 70, 2889-2898.
[Mohamed 2007] Mohamed, S.A.; Fahmy, A.S.; Salah, H.A. Disaccharidase activities in camel small intestine: Biochemical investigations of maltase-glucoamylase activity (2007), Comp. Biochem. Physiol. B, 146B, 124-130.
[Zhang 2006] Zhang, H.; Kallwass, H.; Young, S.P.; Carr, C.; Dai, J.; Kishnani, P.S.; Millington, D.S.; Keutzer, J.; Chen, Y.T.; Bali, D. Comparison of maltose and acarbose as inhibitors of maltase-glucoamylase activity in assaying acid alpha-glucosidase activity in dried blood spots for the diagnosis of infantile Pompe disease (2006), Genet. Med., 8, 302-306.
[Angelov 2006] Angelov, A.; Putyrski, M.; Liebl, W. Molecular and biochemical characterization of alpha-glucosidase and alpha-mannosidase and their clustered genes from the thermoacidophilic archaeon Picrophilus torridus (2006), J. Bacteriol., 188, 7123-7131.
[Alarico 2008] Alarico, S.; da Costa, M.S.; Empadinhas, N. Molecular and physiological role of the trehalose-hydrolyzing alpha-glucosidase from Thermus thermophilus HB27 (2008), J. Bacteriol., 190, 2298-2305.
[da Silva 2009] da Silva, T.M.; Michelin, M.; Damasio, A.R.; Maller, A.; Almeida, F.B.; Ruller, R.; Ward, R.J.; Rosa, J.C.; Jorge, J.A.; Terenzi, H.F.; Polizeli, M.d.e..L. Purification and biochemical characterization of a novel alpha-glucosidase from Aspergillus niveus (2009), Antonie van Leeuwenhoek, 96, 569-578.
[Wu 2010] Wu, X.Q.; Wang, J.; Lue, Z.R.; Tang, H.M.; Park, D.; Oh, S.H.; Bhak, J.; Shi, L.; Park, Y.D.; Zou, F. Alpha-glucosidase folding during urea denaturation: enzyme kinetics and computational prediction (2010), Appl. Biochem. Biotechnol., 160, 1341-1355.
[Chen 2010] Chen, D.L.; Tong, X.; Chen, S.W.; Chen, S.; Wu, D.; Fang, S.G.; Wu, J.; Chen, J. Heterologous expression and biochemical characterization of alpha-glucosidase from Aspergillus niger by Pichia pastroris (2010), J. Agric. Food Chem., 58, 4819-4824.
[Zhou 2009] Zhou, C.; Xue, Y.; Zhang, Y.; Zeng, Y.; Ma, Y. Recombinant expression and characterization of Thermoanaerobacter tengcongensis thermostable alpha-glucosidase with regioselectivity for high yield isomaltooligosaccharides synthesis (2009), J. Microbiol. Biotechnol., 19, 1547-1556.
[Zhou 2010] Zhou, C.; Xue, Y.; Ma, Y. Enhancing the thermostability of alpha-glucosidase from Thermoanaerobacter tengcongensis MB4 by single proline substitution (2010), J. Biosci. Bioeng., 110, 12-17.
[Carvalho 2010] Carvalho, A.F.; Boscolo, M.; da Silva, R.; Ferreira, H.; Gomes, E. Purification and characterization of the alpha-glucosidase produced by thermophilic fungus Thermoascus aurantiacus CBMAI 756 (2010), J. Microbiol., 48, 452-459.
[Brown 1990] Brown, S.H.; Costantino, H.R.; Kelly, R.M. Characterization of amylolytic enzyme activities associated with the hyperthermophilic archaebacterium Pyrococcus furiosus (1990), Appl. Environ. Microbiol., 56, 1985-1991.
[Park 2013] Park, J.E.; Park, S.H.; Woo, J.Y.; Hwang, H.S.; Cha, J.; Lee, H. Enzymatic properties of a thermostable alpha-glucosidase from acidothermophilic crenarchaeon Sulfolobus tokodaii strain 7 (2013), J. Microbiol. Biotechnol., 23, 56-63.
[Choi 2013] Choi, K.H.; Hwang, S.; Cha, J. Identification and characterization of MalA in the maltose/maltodextrin operon of Sulfolobus acidocaldarius DSM639 (2013), J. Bacteriol., 195, 1789-1799.
[Ferrer 2005] Ferrer, M.; Golyshina, O.V.; Plou, F.J.; Timmis, K.N.; Golyshin, P.N. A novel alpha-glucosidase from the acidophilic archaeon Ferroplasma acidiphilum strain Y with high transglycosylation activity and an unusual catalytic nucleophile (2005), Biochem. J., 391, 269-276.
[Nawaz 2015] Nawaz, M.; Karim, A.; Aman, A.; Marchetti, R.; Qader, S.; Molinaro, A. Continuous degradation of maltose: improvement in stability and catalytic properties of maltase (alpha-glucosidase) through immobilization using agar-agar gel as a support (2015), Bioprocess Biosyst. Eng., 38, 631-638.
[Golyshina 2006] Golyshina, O.V.; Golyshin, P.N.; Timmis, K.N.; Ferrer, M. The 'pH optimum anomaly' of intracellular enzymes of Ferroplasma acidiphilum (2006), Environ. Microbiol., 8, 416-425.
[Kaewmuangmoon 2013] Kaewmuangmoon, J.; Kilaso, M.; Leartsakulpanich, U.; Kimura, K.; Kimura, A.; Chanchao, C. Expression of a secretory alpha-glucosidase II from Apis cerana indica in Pichia pastoris and its characterization (2013), BMC Biotechnol., 13, 16.
[Carvalho 2006] Carvalho, A.F.; Goncalves, A.Z.; da Silva, R.; Gomes, E. A specific short dextrin-hydrolyzing extracellular glucosidase from the thermophilic fungus Thermoascus aurantiacus 179-5 (2006), J. Microbiol., 44, 276-283 .
[De Oliveira 2016] De Oliveira, A.; Silvestre, M.; Garcia, N.; Alves-Prado, H.; Rodrigues, A.; Paz, M.; Fonseca, G.; Leite, R. Production and catalytic properties of amylases from Lichtheimia ramosa and Thermoascus aurantiacus by solid-state fermentation (2016), ScientificWorldJournal, 2016, 7323875 .
[Seo 2011] Seo, S.; Choi, K.; Hwang, S.; Kim, J.; Park, C.; Rho, J.; Cha, J. Characterization of the catalytic and kinetic properties of a thermostable Thermoplasma acidophilum alpha-glucosidase and its transglucosylation reaction with arbutin (2011), J. Mol. Catal. B, 72, 305-312 .
[Wang 2017b] Wang, S.; Wang, Q.; Zhou, Y.; Lu, Z.; Zhang, G.; Ma, Y. A new GH13 alpha-glucosidase from alkaliphilic Bacillus pseudofirmus 703 with both exo-alpha-1, 4-glucosidase and oligo-1, 6-glucosidase activities toward amylopectin (2017), Int. J. Biol. Macromol., 101, 973-982 .
[Chen 2018] Chen, P.; Xu, R.; Wang, J.; Wu, Z.; Yan, L.; Zhao, W.; Liu, Y.; Ma, W.; Shi, X.; Li, H. Starch biotransformation into isomaltooligosaccharides using thermostable alpha-glucosidase from Geobacillus stearothermophilus (2018), PeerJ, 6, e5086 .